Pathway figure: Vaspin signaling
Paper: Adipokine Contribution to the Pathogenesis of Osteoarthritis. Daniel Azamar-Llamas, et al. Mediators Inflamm. 2017;2017:5468023. PMC5401756, F9
Candidate Homo sapiens genes, from OCR of the figure and alias matching: MAPK3, PRKAA2, AKT3, SERPINA12, PRKAB2, PRKAG1, PIK3CD, PIK3CG, RUNX2, PRKAB1, HSPA5, NFKB1, PIK3R3, MAPK1, PRKAG2, PRKAG3, AKT1, AKT2, PIK3R6, PRKAA1, PIK3CB, PIK3R5, PIK3R4, PIK3CA

Caption: Vaspin signaling. Vaspin binds its receptor, glucose-regulated protein 78 (GRP78) GRP78, and activates the expression of Bcl-2 and downregulates that of Bax. Moreover, vaspin stimulates the PI3K signaling pathway with a specific phosphorylation of ERK and AKT. Vaspin has antiapoptotic effects in vascular endothelial cells and human osteoblasts.
